Reproductive structure development

Organism: Oryza sativa
Source: Plant Reactome R-OSA-9031669; GO: reproductive structure development (GO:0048608)

Part of: Growth and developmental processes
Child pathways:
- Reproductive meristem phase change
- Flower development
- Inflorescence development
- Anther and pollen development
- Seed development

Members (sub-pathways included) (408): A3A4X1, ADL1, AFB2, AGPL1, AGPL2, AGPL3, AGPL4, AGPS1, AGPS2, AP2-1, AP2-3, AP25, AP37, ARF11, ARF12, ARF13, ARF14, ARF15, ARF16, ARF17, ARF18, ARF2, ARF22, ARF23, ARF24, ARF3, ARF4, ARF7, ARF9, ASB1, BHLH154, BKI1, BSK1-2, BSL1, BSL2, BURP13, BZR1, BZR2, BZR4, C6, CIN2, CIPK3, CLF, CO3, CP1, CR4, CYCB1-1, DEP1, DEX1, DL, DLT, DOF3, DPE1, DPW, DTM1, EAT1, EHD1, EHD2, EHD3, Ehd1, FL, FZP, G1L5, GA2OX3, GAMYB, GAMYB-like1, GAMYBL1, GCD1, GF14A, GF14B, GF14C, GF14D, GF14E, GF14F, GF14G, GF14H, GHD7, GI, GIF1, GPA3, GRF10, GRF4, GRF6, GS5, GW2, GW7, HAL3, HAZ1, HD1, HD16, HD3A, HD3B, HD5, HD6, HDR1, HIP1, IAA10, IAA11, IAA13, IAA17, IAA18, IAA19, IAA2, IAA20, IAA21, IAA25, IAA27, IAA3, IAA30, IAA4, IAA5, IAA7, IAA8, IAA9, IBH1, IDS1, ISA1, ISA2, ISA3, JMJ706, KRP1, KRP3, LAC13, LAX1, LF, LFL1, LIC, LOC107276289, LOC4325001, LOC4325164, LOC4325864, LOC4325939, LOC4326957, LOC4327431, LOC4327547, LOC4328443, LOC4328856, LOC4329065, LOC4329532, LOC4329672, LOC4330328, LOC4330517, LOC4330574, LOC4330816, LOC4331448, LOC4331746, LOC4331874, LOC4332058, LOC4332059, LOC4333525, LOC4333973, LOC4334140, LOC4334141, LOC4334634, LOC4335042, LOC4335790, LOC4335981, LOC4336076, LOC4336523, LOC4336762, LOC4336857, LOC4337192, LOC4337309, LOC4337353, LOC4337873, LOC4338011, LOC4338067, LOC4338629, LOC4338842, LOC4339426, LOC4340170, LOC4340565, LOC4340567, LOC4342047, LOC4342117, LOC4342214, LOC4343736, LOC4343837, LOC4343840, LOC4343951, LOC4344832, LOC4345929, LOC4346068, LOC4346133, LOC4346134, LOC4347031, LOC4347213, LOC4347517, LOC4349499, LOC4349798, LOC4350002, LOC4350197, LOC4350790, LOC4350915, LOC9266624, LOC9268881, LOC9269572, LOC9269602, LOC9271572, LOC_OS01G37800.1, LOC_OS06G35814.1, LOC_Os01g13520, LOC_Os02g52230, LOC_Os02g56580, LOC_Os03g08850, LOC_Os08g05820, LOC_Os09g29930, LOC_Os10g36390, LOC_Os12g04000, LOG, MADS1, MADS13, MADS14, MADS15, MADS16, MADS17, MADS2, MADS29, MADS3, MADS34, MADS4, MADS50, MADS51, MADS56, MADS58, MADS6, MADS7, MADS8, MPK1, MSP1, MYB80, MYC2, Myb80, ORK1, OSH1, OSK4, Os01g0126600, Os01g0626400, Os01g0656400, Os01g0691700, Os01g0720600, Os01g0856500, Os01g0856900, Os02g0152500, Os02g0202400, Os02g0224200, Os02g0293300, Os02g0610500, Os02g0715000, Os02g0771100, Os03g0112700, Os03g0123300, Os03g0132800, Os03g0167600, Os03g0167700, Os03g0169600, Os03g0328000, Os03g0407400, Os03g0639300, Os03g0681800, Os03g0711100, Os03g0712700, Os03g0725400, Os03g0763000, Os03g0776000, Os03g0818800, Os03g0825700, Os03g0844500, Os04g0395600, Os04g0624600, Os04g0645100, Os05g0150500, Os05g0187500, Os05g0380300, Os05g0458600, Os05g0494100, Os05g0597100, Os06g0136900, Os06g0256500, Os06g0287700, Os06g0367100, Os06g0476200, Os06g0563300, Os07g0143200, Os07g0412100, Os07g0447800, Os07g0523600, Os07g0563300, Os07g0603300, Os07g0603700, Os07g0667300, Os08T0509600, Os08g0187800, Os08g0456600, Os09g0284200, Os09g0306800, Os09g0307800, Os09g0410500, Os09g0475400, Os09g0540800, Os10g0189100, Os10g0476600, Os10g0571300, Os11g0117500, Os11g0141000, Os11g0152500, Os11g0515500, Os12g0529400, Os12g0533500, Os12g0610200, OsPUL, OsSBE4, PDIL1-1, PHT1-4, PHYB, PIL13, PIN1A, PIN1B, PIN1C, PIN3A, PIN3B, PIN5C, PIN9, PP2A1, PP2A2, PP2A4, PRR37, PTC1, PUL, Q0JPS3, Q259U8, Q2HWG4, Q5JL97, Q7Y0A8, RAB5A, RAC5, RAC6, RAFTIN, RBE3, RCN1, RFL, RFT1, RGB1, RISBZ1, ROC1, SBE1, SBEI, SBEIII, SCP26, SE14, SNB, SPL13, SPL14, SPL16, SPL17, SRS5, SS1, SSII-1, SSII-2, SSII-3, SSIIIA, TAWAWA1, TB1, TDL1A, TDR, TDR1, TF1, TIP2, TIR1, TPR1, TPR2, TPR3, TRX1, TUBA, UDT1, VPE1, VPS9A, WAXY, WRKY18, WRKY78, bp-5, ebp-89, miR156a, miR156b, miR156c, miR156d, miR156e, miR156f, miR156g, miR156h, miR156i, miR156j, miR156k, miR156l, miR159a, miR172a, miR172b, miR172c, miR172d, miR393a, miR396b, miR396c, miR396d, miR397a, miR397b, miR529a, pgi, pho1
Oryza sativa Indica Group genes: BAK1, OsI_16145, OsI_21286, PP2A3